4-propylphenol
Mus musculus, Comparative Toxicogenomics Database, MeSH C099327

4-propylphenol affects the localization of protein:
- Esr1, Esr2 (PMID 20950447)

4-propylphenol results in increased phosphorylation of protein:
- Mapk1, Mapk3 (PMID 20950447)

4-propylphenol results in increased secretion of protein:
- Prl (PMID 20950447)

Interactions in context:
- 4-propylphenol inhibits the reaction [Estradiol results in increased phosphorylation of MAPK1 protein] (PMID 20950447)
- 4-propylphenol inhibits the reaction [Estriol results in increased phosphorylation of MAPK1 protein] (PMID 20950447)
- 4-propylphenol inhibits the reaction [Estrone results in increased phosphorylation of MAPK1 protein] (PMID 20950447)
- 4-propylphenol inhibits the reaction [Estradiol results in increased phosphorylation of MAPK3 protein] (PMID 20950447)
- 4-propylphenol inhibits the reaction [Estriol results in increased phosphorylation of MAPK3 protein] (PMID 20950447)
- 4-propylphenol inhibits the reaction [Estrone results in increased phosphorylation of MAPK3 protein] (PMID 20950447)
- 4-propylphenol affects the reaction [Estriol results in increased secretion of PRL protein] (PMID 20950447)
- 4-propylphenol affects the reaction [Estrone results in increased secretion of PRL protein] (PMID 20950447)
- 4-propylphenol inhibits the reaction [Estradiol results in increased secretion of PRL protein] (PMID 20950447)
